7-cyano-7-deazaguanine biosynthesis in Escherichia fergusonii (strain ATCC 35469 / DSM 13698 / CCUG 18766 / IAM 14443 / JCM 21226 / LMG 7866 / NBRC 102419 / NCTC 12128 / CDC 0568-73)

Class: Purine metabolism

Member: 7-cyano-7-deazaguanine synthase, gene queC (EFER_2573), UniProt B7LMD5, EC 6.3.4.20
  7-carboxy-7-carbaguanine + NH4(+) + 2 ATP => 7-cyano-7-carbaguanine + 2 AMP + 2 diphosphate + 2 H(+) [RHEA:27982]
  7-carboxy-7-carbaguanine + ATP + H(+) => 7-carboxyadenylyl-7-carbaguanine + diphosphate [RHEA:85175]
  7-carboxyadenylyl-7-carbaguanine + NH4(+) => 7-amido-7-carbaguanine + AMP + 2 H(+) [RHEA:85179]
  7-amido-7-carbaguanine + ATP => 7-iminomethyladenylyl-7-carbaguanine + diphosphate [RHEA:85183]
  7-iminomethyladenylyl-7-carbaguanine => 7-cyano-7-carbaguanine + AMP + H(+) [RHEA:85187]
  Cofactors: Zn(2+)
  Evidence for the pathway: by sequence model
